OptFlux repository model iMH805_775: Transport, Vacuolar
Organism: Saccharomyces cerevisiae
34 reactions.

1. L-arginine transport in via proton antiport (vacuolar)
   L-Arginine [cytoplasm] + H+ [vacuole] ⇌ H+ [cytoplasm] + L-Arginine [vacuole]
   Evidence: PMID 15572352

2. L-aspartate transport out via proton symport, vacuolar
   L-Aspartate [vacuole] + H+ [vacuole] ⇌ L-Aspartate [cytoplasm] + H+ [cytoplasm]
   Evidence: PMID 11274162

3. CO2 vacuolar transport
   CO2 [cytoplasm] ⇌ CO2 [vacuole]

4. Glycogen vacuolar 'transport' via autophagy
   glycogen [cytoplasm] ⇌ glycogen [vacuole]
   Evidence: PMID 11486014

5. glucose transport, vacuolar
   D-Glucose [cytoplasm] ⇌ D-Glucose [vacuole]

6. L-glutamate transport out via proton symport, vacuolar
   L-Glutamate [vacuole] + H+ [vacuole] ⇌ L-Glutamate [cytoplasm] + H+ [cytoplasm]
   Evidence: PMID 11274162

7. Reduced glutathione via ABC system (vacuolar)
   Reduced glutathione [cytoplasm] + ATP [vacuole] + H2O [vacuole] ⇌ ADP [vacuole] + Reduced glutathione [vacuole] + H+ [vacuole] + Phosphate [vacuole]
   Evidence: PMID 9729482

8. H2O transport, vacuolar
   H2O [cytoplasm] ⇌ H2O [vacuole]

9. L-histidine transport in via proton antiport (vacuolar)
   L-Histidine [cytoplasm] + H+ [vacuole] ⇌ H+ [cytoplasm] + L-Histidine [vacuole]
   Evidence: PMID 15572352

10. L-histidine transport in via proton antiport (vacuolar)
   L-Histidine [cytoplasm] + H+ [vacuole] ⇌ H+ [cytoplasm] + L-Histidine [vacuole]
   Evidence: PMID 15572352

11. L-histidine transport in via proton antiport (vacuolar)
   L-Histidine [cytoplasm] + H+ [vacuole] ⇌ H+ [cytoplasm] + L-Histidine [vacuole]
   Evidence: PMID 15572352

12. L-cystine transport via proton symport (vacuolar)
   L-Cystine [vacuole] + H+ [vacuole] ⇌ L-Cystine [cytoplasm] + H+ [cytoplasm]
   Evidence: PMID 11689434

13. L-lysine transport in via proton antiport (vacuolar)
   L-Lysine [cytoplasm] + H+ [vacuole] ⇌ H+ [cytoplasm] + L-Lysine [vacuole]
   Evidence: PMID 15572352

14. L-lysine transport in via proton antiport (vacuolar)
   L-Lysine [cytoplasm] + H+ [vacuole] ⇌ H+ [cytoplasm] + L-Lysine [vacuole]
   Evidence: PMID 15572352

15. L-lysine transport in via proton antiport (vacuolar)
   L-Lysine [cytoplasm] + H+ [vacuole] ⇌ H+ [cytoplasm] + L-Lysine [vacuole]
   Evidence: PMID 15572352

16. phosphate vacuolar transport via proton symport
   H+ [cytoplasm] + Phosphate [cytoplasm] ⇌ H+ [vacuole] + Phosphate [vacuole]

17. Taurcholate via ABC system (vacuolar)
   taurocholic acid [cytoplasm] + ATP [vacuole] + H2O [vacuole] ⇌ ADP [vacuole] + H+ [vacuole] + Phosphate [vacuole] + taurocholic acid [vacuole]
   Evidence: PMID 9182565

18. trehalose vacuolar transport via proton symport
   H+ [cytoplasm] + Trehalose [cytoplasm] ⇌ H+ [vacuole] + Trehalose [vacuole]

19. L-asparagine transport in via proton antiport (vacuolar)
   L-Asparagine [cytoplasm] + H+ [vacuole] ⇌ H+ [cytoplasm] + L-Asparagine [vacuole]
   Evidence: PMID 11274162

20. L-asparagine transport out via proton symport, vacuolar
   L-Asparagine [vacuole] + H+ [vacuole] ⇌ L-Asparagine [cytoplasm] + H+ [cytoplasm]
   Evidence: PMID 11274162

21. L-asparagine transport out via proton symport, vacuolar
   L-Asparagine [vacuole] + H+ [vacuole] ⇌ L-Asparagine [cytoplasm] + H+ [cytoplasm]
   Evidence: PMID 11274162

22. L-glutamine transport in via proton antiport (vacuolar)
   L-Glutamine [cytoplasm] + H+ [vacuole] ⇌ H+ [cytoplasm] + L-Glutamine [vacuole]
   Evidence: PMID 11274162

23. L-glutamine transport out via proton symport, vacuolar
   L-Glutamine [vacuole] + H+ [vacuole] ⇌ L-Glutamine [cytoplasm] + H+ [cytoplasm]
   Evidence: PMID 11274162

24. L-glutamine transport out via proton symport, vacuolar
   L-Glutamine [vacuole] + H+ [vacuole] ⇌ L-Glutamine [cytoplasm] + H+ [cytoplasm]
   Evidence: PMID 11274162

25. L-isoleucine transport in via proton antiport (vacuolar)
   L-Isoleucine [cytoplasm] + H+ [vacuole] ⇌ H+ [cytoplasm] + L-Isoleucine [vacuole]
   Evidence: PMID 11274162

26. L-isoleucine transport out via proton symport, vacuolar
   H+ [vacuole] + L-Isoleucine [vacuole] ⇌ H+ [cytoplasm] + L-Isoleucine [cytoplasm]
   Evidence: PMID 11274162

27. L-isoleucine transport out via proton symport, vacuolar
   H+ [vacuole] + L-Isoleucine [vacuole] ⇌ H+ [cytoplasm] + L-Isoleucine [cytoplasm]
   Evidence: PMID 11274162

28. L-leucine transport in via proton antiport (vacuolar)
   L-Leucine [cytoplasm] + H+ [vacuole] ⇌ H+ [cytoplasm] + L-Leucine [vacuole]
   Evidence: PMID 11274162

29. L-leucine transport out via proton symport, vacuolar
   H+ [vacuole] + L-Leucine [vacuole] ⇌ H+ [cytoplasm] + L-Leucine [cytoplasm]
   Evidence: PMID 11274162

30. L-leucine transport out via proton symport, vacuolar
   H+ [vacuole] + L-Leucine [vacuole] ⇌ H+ [cytoplasm] + L-Leucine [cytoplasm]
   Evidence: PMID 11274162

31. L-tyrosine transport in via proton antiport (vacuolar)
   L-Tyrosine [cytoplasm] + H+ [vacuole] ⇌ H+ [cytoplasm] + L-Tyrosine [vacuole]
   Evidence: PMID 15572352

32. L-tyrosine transport out via proton symport, vacuolar
   H+ [vacuole] + L-Tyrosine [vacuole] ⇌ H+ [cytoplasm] + L-Tyrosine [cytoplasm]
   Evidence: PMID 11274162

33. L-tyrosine transport in via proton antiport (vacuolar)
   L-Tyrosine [cytoplasm] + H+ [vacuole] ⇌ H+ [cytoplasm] + L-Tyrosine [vacuole]
   Evidence: PMID 15572352

34. L-tyrosine transport out via proton symport, vacuolar
   H+ [vacuole] + L-Tyrosine [vacuole] ⇌ H+ [cytoplasm] + L-Tyrosine [cytoplasm]
   Evidence: PMID 11274162